Network: KSHV vCCL2 to CCR2 signaling
KEGG network element N01178, Homo sapiens
Type: Pathogen

Definition:
vCCL2 -| CCR2

Steps:
1) vCCL2 (K4) inhibits CCR2.

Perturbants:
K21657 (vCCL2)  K4; KSHV macrophage inflammatory protein 2

Genes:
CCR2; C-C motif chemokine receptor 2 (GeneID 729230)

Network maps:
Cytokine-cytokine receptor interaction (viruses) (nt06150)

Pathways:
Viral protein interaction with cytokine and cytokine receptor (hsa04061)

Diseases:
Kaposi sarcoma (H00041)

References:
Pontejo SM and Murphy PM. Chemokines encoded by herpesviruses. J Leukoc Biol 102:1199-1217 (2017) doi:10.1189/jlb.4RU0417-145RR
